Text mining of the figure suggests these Homo sapiens genes: GLI3, FGF8, SMAD2, FOXG1, NODAL, SHH

Caption: A tentative model is shown that describes the data presented here. Briefly, Tgifs limit Smad2 transcriptional activity, which is required for activation of Fgf8 expression. Tgif regulation of the Nodal-Smad2 pathway is required for the correct balance between Gli3 and Shh activity in the Shh pathway. Dashed lines indicate that the links from the Nodal-Smad2 pathway to Shh signaling components may not be direct, and that the regulation may be of both Shh and Gli3, or may occur primarily via one of them.
Paper: Loss of Tgif Function Causes Holoprosencephaly by Disrupting the Shh Signaling Pathway. Kenichiro Taniguchi, et al. PLoS Genet. 2012 Feb;8(2):e1002524. PMC3285584, F9
Pathway figure: Loss of Tgif Function Causes Holoprosencephaly by Disrupting the Shh Signaling Pathway
